Organism: Homo sapiens
Source: PhosphoSitePlus regulatory sites

Modified sites with a known effect (4):
- K23 sumoylation: DEGPVMVkLEDSEEE | function: activity, induced; protein conformation; phosphorylation | PMID 30622337
- S27 phosphorylation: VMVKLEDsEEEGEAA | function: activity, induced; molecular association, regulation | process: carcinogenesis, induced; transcription, induced; signaling pathway regulation | protein binding: CTCF (disrupted) | PMID 30622337
- T134 phosphorylation: GGPRRWVtVQVQGQE | process: carcinogenesis, altered | note: alters cancer cell stemness | PMID 31301870
- S453 phosphorylation: GQSFRQRsNLLQHQR | domain zf-C2H2 | process: carcinogenesis, altered | note: alters cancer cell stemness | PMID 31301870

Protein: MZF1 (myeloid zinc finger 1)
Protein type: C2H2-type zinc finger protein; DNA-binding; Transcription factor
UniProt: P28698
